MNXR184520: reaction in the MetaNetX namespace

Reaction: Apo-Rhodopsin-Rh1 (MNXM726498) + an 11-cis-3-hydroxyretinal-[retinoid-binding protein] (MNXM97445) = a retinoid-binding protein (MNXM97200) + a rhodopsin Rh1 (MNXM97705) + H2O (WATER)
Not balanced or not checked.
Compounds:
- Apo-Rhodopsin-Rh1 (MNXM726498; seedM:cpd22382), C6H13N2O2*2, charge 1, SMILES [*]N[C@@H](CCCC[NH3+])C(=O)O[*]
- an 11-cis-3-hydroxyretinal-[retinoid-binding protein] (MNXM97445; metacycM:11-cis-3-hydroxyretinal-RBPs), C20H28O2*, charge 0, SMILES [*]~O=C/C=C(C)/C=C\C=C(C)\C=C\C1=C(C)CC(O)CC1(C)C
- a retinoid-binding protein (MNXM97200; metacycM:Retinoid-binding-proteins)
- a rhodopsin Rh1 (MNXM97705; metacycM:Rhodopsin-Rh1), C26H38N2O3*2, charge 0, SMILES [*]N[C@@H](CCCC/N=C/C=C(C)/C=C\C=C(C)\C=C\C1=C(C)CC(O)CC1(C)C)C(=O)O[*]
- H2O (WATER; mnx:WATER), H2O, charge 0, SMILES [H]O[H]

The same reaction in each source database:
- ModelSEED rxn42276: 11-cis-3-hydroxyretinal-RBPs + Apo-Rhodopsin-Rh1 = H2O + H+ + Retinoid-binding-proteins + Rhodopsin-Rh1
